Regulated entity: CDK13
Type: protein
Organism: Homo sapiens
Identifier: Q14004
Protein name: Cyclin-dependent kinase 13

Curated causal relations that act on it:
- CCNO (Cyclin-O) up-regulates the activity of CDK13 by binding.
  Evidence (PMID 37197505): Cyclin O promotes lung cancer progression and cetuximab resistance via cell cycle regulation and CDK13 interaction CCNO promoted tumor cell proliferation and survival in vivo via CDK13 